EC 1.2.1.41: glutamate-5-semialdehyde dehydrogenase (part 1 of 2)

Reaction catalysed:
- L-glutamate 5-semialdehyde + phosphate + NADP(+) = L-glutamyl 5-phosphate + NADPH + H(+)
Other names: beta-glutamylphosphate reductase; Gamma-glutamylphosphate reductase; Glutamyl-gamma-semialdehyde dehydrogenase
Class: Oxidoreductases (EC 1.-.-.-) > Acting on the aldehyde or oxo group of donors (EC 1.2.-.-) > With NAD(+) or NADP(+) as acceptor (EC 1.2.1.-)
Rhea reactions: L-glutamate 5-semialdehyde + phosphate + NADP(+) = L-glutamyl 5-phosphate + NADPH + H(+) (RHEA:19541)
Pathways recorded on its proteins:
- Amino-acid biosynthesis; L-proline biosynthesis; L-glutamate 5-semialdehyde from L-glutamate (590)

Swiss-Prot proteins (578 in 574 organisms):
- Acaryochloris marina (strain MBIC 11017): proA (B0CFL0)
- Acetivibrio thermocellus (strain ATCC 27405 / DSM 1237 / JCM 9322 / NBRC 103400 / NCIMB 10682 / NRRL B-4536 / VPI 7372) (Clostridium thermocellum): proA (A3DC22)
- Acidiphilium cryptum (strain JF-5): proA (A5FYS4)
- Acidovorax ebreus (strain TPSY) (Diaphorobacter sp. (strain TPSY)): proA (B9MH63)
- Acidovorax sp. (strain JS42): proA (A1WCP4)
- Acinetobacter baumannii (strain AB0057): proA (B7I5F5)
- Acinetobacter baumannii (strain AB307-0294): proA (B7H081)
- Acinetobacter baumannii (strain ACICU): proA (B2I3D3)
- Acinetobacter baumannii (strain ATCC 17978 / DSM 105126 / CIP 53.77 / LMG 1025 / NCDC KC755 / 5377): proA (A3M1Z8)
- Acinetobacter baumannii (strain AYE): proA (B0V4S6)
- Acinetobacter baumannii (strain SDF): proA (B0VKT1)
- Acinetobacter baylyi (strain ATCC 33305 / BD413 / ADP1): proA (Q6FEN5)
- Actinidia deliciosa (Kiwi): O04015
- Actinobacillus pleuropneumoniae serotype 3 (strain JL03): proA (B0BTX9)
- Actinobacillus pleuropneumoniae serotype 5b (strain L20): proA (A3N3P3)
- Actinobacillus pleuropneumoniae serotype 7 (strain AP76): proA (B3H321)
- Actinobacillus succinogenes (strain ATCC 55618 / DSM 22257 / CCUG 43843 / 130Z): proA (A6VMV2)
- Aeromonas hydrophila subsp. hydrophila (strain ATCC 7966 / DSM 30187 / BCRC 13018 / CCUG 14551 / JCM 1027 / KCTC 2358 / NCIMB 9240 / NCTC 8049): proA (A0KNQ8)
- Aeromonas salmonicida (strain A449): proA (A4SJF6)
- Afipia carboxidovorans (strain ATCC 49405 / DSM 1227 / KCTC 32145 / OM5) (Oligotropha carboxidovorans): proA (B6JD19)
- Agathobacter rectalis (strain ATCC 33656 / DSM 3377 / JCM 17463 / KCTC 5835 / VPI 0990) (Eubacterium rectale): proA (C4Z9V4)
- Agrobacterium fabrum (strain C58 / ATCC 33970) (Agrobacterium tumefaciens (strain C58)): proA (Q8UBS1)
- Albidiferax ferrireducens (strain ATCC BAA-621 / DSM 15236 / T118) (Rhodoferax ferrireducens): proA (Q220P2)
- Alcanivorax borkumensis (strain ATCC 700651 / DSM 11573 / NCIMB 13689 / SK2): proA (Q0VN49)
- Aliarcobacter butzleri (strain RM4018) (Arcobacter butzleri): proA (A8EVN0)
- Aliivibrio fischeri (strain ATCC 700601 / ES114) (Vibrio fischeri): proA (Q5E6W0)
- Aliivibrio fischeri (strain MJ11) (Vibrio fischeri): proA (B5FBJ5)
- Alkalilimnicola ehrlichii (strain ATCC BAA-1101 / DSM 17681 / MLHE-1): proA (Q0ABN0)
- Alkaliphilus metalliredigens (strain QYMF): proA (A6TUA0)
- Alkaliphilus oremlandii (strain OhILAs) (Clostridium oremlandii (strain OhILAs)): proA (A8MFQ5)
- Anaeromyxobacter dehalogenans (strain 2CP-C): proA (Q2IMG0)
- Anaeromyxobacter dehalogenans (strain ATCC BAA-258 / DSM 21875 / 2CP-1): proA (B8J8Z7)
- Anaeromyxobacter sp. (strain Fw109-5): proA (A7H6U9)
- Anaeromyxobacter sp. (strain K): proA (B4UM59)
- Anoxybacillus flavithermus (strain DSM 21510 / WK1): proA (B7GJH1)
- Aquifex aeolicus (strain VF5): proA (O67166)
- Arabidopsis thaliana (Mouse-ear cress): P5CSA (P54887), P5CSB (P54888)
- Aromatoleum aromaticum (strain DSM 19018 / LMG 30748 / EbN1) (Azoarcus sp. (strain EbN1)): proA (Q5P255)
- Azoarcus olearius: proA (A1KAH8)
- Azobacteroides pseudotrichonymphae genomovar. CFP2: proA (B6YS10)
- Azotobacter vinelandii (strain DJ / ATCC BAA-1303): proA (C1DMQ0)
- Bacillus anthracis: proA (Q81P27)
- Bacillus anthracis (strain A0248): proA (C3NZU4)
- Bacillus anthracis (strain CDC 684 / NRRL 3495): proA (C3LEW9)
- Bacillus cereus (strain 03BB102): proA (C1EZ15)
- Bacillus cereus (strain AH187): proA (B7HVK6)
- Bacillus cereus (strain AH820): proA (B7JD15)
- Bacillus cereus (strain ATCC 10987 / NRS 248): proA (Q735X3)
- Bacillus cereus (strain B4264): proA (B7H673)
- Bacillus cereus (strain G9842): proA (B7ILK1)
- Bacillus cereus (strain Q1): proA (B9J498)
- Bacillus cereus (strain ZK / E33L): proA (Q639W9)
- Bacillus licheniformis (strain ATCC 14580 / DSM 13 / JCM 2505 / CCUG 7422 / NBRC 12200 / NCIMB 9375 / NCTC 10341 / NRRL NRS-1264 / Gibson 46): proA1 (Q65KU7), proA2 (Q65IS9)
- Bacillus mycoides (strain KBAB4) (Bacillus weihenstephanensis): proA (A9VK31)
- Bacillus subtilis (strain 168): proA (P39821)
- Bacillus thuringiensis subsp. konkukian (strain 97-27): proA (Q6HHC2)
- Bacillus velezensis (strain DSM 23117 / BGSC 10A6 / LMG 26770 / FZB42) (Bacillus amyloliquefaciens subsp. plantarum): proA (A7Z3T1)
- Bacteroides fragilis (strain ATCC 25285 / DSM 2151 / CCUG 4856 / JCM 11019 / LMG 10263 / NCTC 9343 / Onslow / VPI 2553 / EN-2): proA (Q5LI24)
- Bacteroides fragilis (strain YCH46): proA (Q64Z29)
- Bacteroides thetaiotaomicron (strain ATCC 29148 / DSM 2079 / JCM 5827 / CCUG 10774 / NCTC 10582 / VPI-5482 / E50): proA (Q8A1E8)
- Bartonella bacilliformis (strain ATCC 35685 / KC583 / Herrer 020/F12,63): proA (A1URN6)
- Bartonella henselae (strain ATCC 49882 / DSM 28221 / CCUG 30454 / Houston 1) (Rochalimaea henselae): proA (Q6G4Z0)
- Bartonella quintana (strain Toulouse) (Rochalimaea quintana): proA (Q6G0S6)
- Bartonella tribocorum (strain DSM 28219 / CCUG 45778 / CIP 105476 / IBS 506): proA (A9IMB2)
- Beijerinckia indica subsp. indica (strain ATCC 9039 / DSM 1715 / NCIMB 8712): proA (B2IE42)
- Bifidobacterium adolescentis (strain ATCC 15703 / DSM 20083 / NCTC 11814 / E194a): proA (A1A1U9)
- Bifidobacterium longum (strain NCC 2705): proA (Q8G5H9)
- Bifidobacterium longum subsp. infantis (strain ATCC 15697 / DSM 20088 / JCM 1222 / NCTC 11817 / S12): proA (B7GTL2)
- Bordetella avium (strain 197N): proA (Q2KXE0)
- Bordetella bronchiseptica (strain ATCC BAA-588 / NCTC 13252 / RB50) (Alcaligenes bronchisepticus): proA (Q7WH30)
- Bordetella parapertussis (strain 12822 / ATCC BAA-587 / NCTC 13253): proA (Q7W9M7)
- Bordetella pertussis (strain Tohama I / ATCC BAA-589 / NCTC 13251): proA (Q7VWZ0)
- Bordetella petrii (strain ATCC BAA-461 / DSM 12804 / CCUG 43448 / CIP 107267 / Se-1111R): proA (A9HWX2)
- Brachyspira hyodysenteriae (strain ATCC 49526 / WA1): proA (C0R0B8)
- Bradyrhizobium diazoefficiens (strain JCM 10833 / BCRC 13528 / IAM 13628 / NBRC 14792 / USDA 110): proA (Q89X85)
- Bradyrhizobium sp. (strain BTAi1 / ATCC BAA-1182): proA (A5E961)
- Bradyrhizobium sp. (strain ORS 278): proA (A4YKF1)
- Brucella abortus (strain 2308): proA (Q2YLI7)
- Brucella abortus biovar 1 (strain 9-941): proA (Q57B47)
- Brucella anthropi (strain ATCC 49188 / DSM 6882 / CCUG 24695 / JCM 21032 / LMG 3331 / NBRC 15819 / NCTC 12168 / Alc 37) (Ochrobactrum anthropi): proA (A6WXS2)
- Brucella canis (strain ATCC 23365 / NCTC 10854 / RM-666): proA (A9M880)
- Brucella melitensis biotype 1 (strain ATCC 23456 / CCUG 17765 / NCTC 10094 / 16M): proA (Q8YJ78)
- Brucella melitensis biotype 2 (strain ATCC 23457): proA (C0RF92)
- Brucella ovis (strain ATCC 25840 / 63/290 / NCTC 10512): proA (A5VSI3)
- Brucella suis (strain ATCC 23445 / NCTC 10510): proA (A9WWW7)
- Brucella suis biovar 1 (strain 1330): proA (Q8FYM3)
- Burkholderia ambifaria (strain ATCC BAA-244 / DSM 16087 / CCUG 44356 / LMG 19182 / AMMD) (Burkholderia cepacia (strain AMMD)): proA (Q0BIB2)
- Burkholderia ambifaria (strain MC40-6): proA (B1YTB0)
- Burkholderia cenocepacia (strain HI2424): proA (A0K4I3)
- Burkholderia lata (strain ATCC 17760 / DSM 23089 / LMG 22485 / NCIMB 9086 / R18194 / 383): proA (Q39JM2)
- Burkholderia mallei (strain ATCC 23344): proA (Q62H23)
- Burkholderia orbicola (strain AU 1054): proA (Q1BZ67)
- Burkholderia orbicola (strain MC0-3): proA (B1JVH2)
- Burkholderia pseudomallei (strain 1710b): proA (Q3JNN5)
- Burkholderia pseudomallei (strain K96243): proA (Q63QT9)
- Burkholderia thailandensis (strain ATCC 700388 / DSM 13276 / CCUG 48851 / CIP 106301 / E264): proA (Q2SZ88)
- Burkholderia vietnamiensis (strain G4 / LMG 22486) (Burkholderia cepacia (strain R1808)): proA (A4JBI4)
- Caenorhabditis elegans: alh-13 (P54889)
- Caldanaerobacter subterraneus subsp. tengcongensis (strain DSM 15242 / JCM 11007 / NBRC 100824 / MB4) (Thermoanaerobacter tengcongensis): proA (Q8RAE5)
- Caldicellulosiruptor bescii (strain ATCC BAA-1888 / DSM 6725 / KCTC 15123 / Z-1320) (Anaerocellum thermophilum): proA (B9MK80)
- Caldicellulosiruptor saccharolyticus (strain ATCC 43494 / DSM 8903 / Tp8T 6331): proA (A4XK60)
- Campylobacter curvus (strain 525.92): proA (A7GVZ7)
- Campylobacter jejuni subsp. jejuni serotype O:2 (strain ATCC 700819 / NCTC 11168): proA (P53000)
- Campylobacter jejuni subsp. jejuni serotype O:23/36 (strain 81-176): proA (A1VYR7)
- Carboxydothermus hydrogenoformans (strain ATCC BAA-161 / DSM 6008 / Z-2901): proA (Q3AF39)
- Caulobacter sp. (strain K31): proA (B0T315)
- Caulobacter vibrioides (strain ATCC 19089 / CIP 103742 / CB 15) (Caulobacter crescentus): proA (Q9A2X6)
- Cereibacter sphaeroides (strain ATCC 17023 / DSM 158 / JCM 6121 / CCUG 31486 / LMG 2827 / NBRC 12203 / NCIMB 8253 / ATH 2.4.1.) (Rhodobacter sphaeroides): proA (Q3IXX7)
- Cereibacter sphaeroides (strain ATCC 17029 / ATH 2.4.9) (Rhodobacter sphaeroides): proA (A3PQJ2)
- Cereibacter sphaeroides (strain KD131 / KCTC 12085) (Rhodobacter sphaeroides): proA (B9KW06)
- Chelativorans sp. (strain BNC1): proA (Q11CP8)
- Chlorobaculum parvum (strain DSM 263 / NCIMB 8327) (Chlorobium vibrioforme subsp. thiosulfatophilum): proA (B3QPW0)
- Chlorobaculum tepidum (strain ATCC 49652 / DSM 12025 / NBRC 103806 / TLS) (Chlorobium tepidum): proA (Q8KCE9)
- Chlorobium chlorochromatii (strain CaD3): proA (Q3ARL1)
- Chlorobium limicola (strain DSM 245 / NBRC 103803 / 6330): proA (B3EE24)
- Chlorobium luteolum (strain DSM 273 / BCRC 81028 / 2530) (Pelodictyon luteolum): proA (Q3B2U3)
- Chlorobium phaeobacteroides (strain BS1): proA (B3EPD4)
- Chlorobium phaeovibrioides (strain DSM 265 / 1930) (Prosthecochloris vibrioformis (strain DSM 265)): proA (A4SFP8)
- Chloroflexus aggregans (strain MD-66 / DSM 9485): proA (B8G8E0)
- Chloroflexus aurantiacus (strain ATCC 29364 / DSM 637 / Y-400-fl): proA (B9LE47)
- Chloroflexus aurantiacus (strain ATCC 29366 / DSM 635 / J-10-fl): proA (A9WBM7)
- Chromobacterium violaceum (strain ATCC 12472 / DSM 30191 / JCM 1249 / CCUG 213 / NBRC 12614 / NCIMB 9131 / NCTC 9757 / MK): proA (Q7NQ51)
- Chromohalobacter israelensis (strain ATCC BAA-138 / DSM 3043 / CIP 106854 / NCIMB 13768 / 1H11) (Chromohalobacter salexigens): proA (Q1QXB4)
- Citrifermentans bemidjiense (strain ATCC BAA-1014 / DSM 16622 / JCM 12645 / Bem) (Geobacter bemidjiensis): proA (B5EEI4)
- Citrobacter koseri (strain ATCC BAA-895 / CDC 4225-83 / SGSC4696): proA (A8AKP4)
- Clavibacter michiganensis subsp. michiganensis (strain NCPPB 382): proA (A5CR34)
- Clostridium acetobutylicum (strain ATCC 824 / DSM 792 / JCM 1419 / IAM 19013 / LMG 5710 / NBRC 13948 / NRRL B-527 / VKM B-1787 / 2291 / W): proA (Q97E62)
- Clostridium beijerinckii (strain ATCC 51743 / NCIMB 8052) (Clostridium acetobutylicum): proA (A6LPD5)
- Clostridium botulinum (strain Alaska E43 / Type E3): proA (B2UX78)
- Clostridium botulinum (strain Eklund 17B / Type B): proA (B2THG5)
- Clostridium kluyveri (strain ATCC 8527 / DSM 555 / NBRC 12016 / NCIMB 10680 / K1): proA (A5N0V1)
- Clostridium kluyveri (strain NBRC 12016): proA (B9E4Q5)
- Clostridium novyi (strain NT): proA (A0PXA4)
- Clostridium perfringens (strain 13 / Type A): proA (Q8XHA7)
- Clostridium perfringens (strain ATCC 13124 / DSM 756 / JCM 1290 / NCIMB 6125 / NCTC 8237 / Type A): proA (Q0TM73)
- Clostridium perfringens (strain SM101 / Type A): proA (Q0SPX8)
- Clostridium tetani (strain Massachusetts / E88): proA (Q896G4)
- Colwellia psychrerythraea (strain 34H / ATCC BAA-681) (Vibrio psychroerythus): proA (Q47UQ0)
- Corynebacterium diphtheriae (strain ATCC 700971 / NCTC 13129 / Biotype gravis): proA (Q6NFW0)
- Corynebacterium efficiens (strain DSM 44549 / YS-314 / AJ 12310 / JCM 11189 / NBRC 100395): proA (Q8FN87)
- Corynebacterium glutamicum (strain ATCC 13032 / DSM 20300 / JCM 1318 / BCRC 11384 / CCUG 27702 / LMG 3730 / NBRC 12168 / NCIMB 10025 / NRRL B-2784 / 534): proA (P0C1E0)
- Corynebacterium glutamicum (strain R): proA (A4QG75)
- Corynebacterium jeikeium (strain K411): proA (Q4JWT3)
- Corynebacterium melassecola: proA (P0C1E1)
- Cronobacter sakazakii (strain ATCC BAA-894) (Enterobacter sakazakii): proA (A7MI49)
- Cupriavidus metallidurans (strain ATCC 43123 / DSM 2839 / NBRC 102507 / CH34) (Ralstonia metallidurans): proA (Q1LJ33)
- Cupriavidus necator (strain ATCC 17699 / DSM 428 / KCTC 22496 / NCIMB 10442 / H16 / Stanier 337) (Ralstonia eutropha): proA (Q0K710)
- Cupriavidus pinatubonensis (strain JMP 134 / LMG 1197) (Cupriavidus necator (strain JMP 134)): proA (Q46XE1)
- Cupriavidus taiwanensis (strain DSM 17343 / BCRC 17206 / CCUG 44338 / CIP 107171 / LMG 19424 / R1) (Ralstonia taiwanensis (strain LMG 19424)): proA (B3R6R0)
- Cutibacterium acnes (strain DSM 16379 / KPA171202) (Propionibacterium acnes): proA (Q6A9H6)
- Cyanothece sp. (strain PCC 7425 / ATCC 29141): proA (B8HYG3)
- Dechloromonas aromatica (strain RCB): proA (Q47IN4)
- Dehalococcoides mccartyi (strain ATCC BAA-2100 / JCM 16839 / KCTC 5957 / BAV1): proA (A5FQ48)
- Dehalococcoides mccartyi (strain ATCC BAA-2266 / KCTC 15142 / 195) (Dehalococcoides ethenogenes (strain 195)): proA (Q3Z6Z9)
- Dehalococcoides mccartyi (strain CBDB1): proA (Q3ZYH9)
- Deinococcus geothermalis (strain DSM 11300 / CIP 105573 / AG-3a): proA (Q1IZP1)
- Deinococcus radiodurans (strain ATCC 13939 / DSM 20539 / JCM 16871 / CCUG 27074 / LMG 4051 / NBRC 15346 / NCIMB 9279 / VKM B-1422 / R1): proA (Q9RTD9)
- Delftia acidovorans (strain DSM 14801 / SPH-1): proA (A9C1G5)
- Desulfatibacillum aliphaticivorans: proA (B8FM70)
- Desulfitobacterium hafniense (strain DSM 10664 / DCB-2): proA (B8FUB6)
- Desulfitobacterium hafniense (strain Y51): proA (Q24XR6)
- Desulforamulus reducens (strain ATCC BAA-1160 / DSM 100696 / MI-1) (Desulfotomaculum reducens): proA (A4J3Q0)
- Desulforapulum autotrophicum (strain ATCC 43914 / DSM 3382 / VKM B-1955 / HRM2) (Desulfobacterium autotrophicum): proA (C0QLF1)
- Desulfosudis oleivorans (strain DSM 6200 / JCM 39069 / Hxd3) (Desulfococcus oleovorans): proA (A8ZRY3)
- Desulfotalea psychrophila (strain LSv54 / DSM 12343): proA (Q6AK09)
- Desulfovibrio desulfuricans (strain ATCC 27774 / DSM 6949 / MB): proA (B8J495)
- Dictyoglomus thermophilum (strain ATCC 35947 / DSM 3960 / H-6-12): proA (B5YEQ8)
- Dictyoglomus turgidum (strain DSM 6724 / Z-1310): proA (B8E0D2)
- Dinoroseobacter shibae (strain DSM 16493 / NCIMB 14021 / DFL 12): proA (A8LK12)
- Ectopseudomonas mendocina (strain ymp) (Pseudomonas mendocina): proA (A4XYY4)
- Enterobacter sp. (strain 638): proA (A4W6X5)
- Enterococcus faecalis (strain ATCC 700802 / V583): proA (Q839W3)
- Erwinia tasmaniensis (strain DSM 17950 / CFBP 7177 / CIP 109463 / NCPPB 4357 / Et1/99): proA (B2VHM6)
- Erythrobacter litoralis (strain HTCC2594): proA (Q2N9V1)
- Escherichia coli (strain 55989 / EAEC): proA (B7L3Z5)
- Escherichia coli (strain ATCC 8739 / DSM 1576 / NBRC 3972 / NCIMB 8545 / WDCM 00012 / Crooks): proA (B1J0Z1)
- Escherichia coli (strain K12 / DH10B): proA (B1XDY6)
- Escherichia coli (strain K12 / MC4100 / BW2952): proA (C4ZTA0)
- Escherichia coli (strain K12): proA (P07004)
- Escherichia coli (strain SE11): proA (B6I023)
- Escherichia coli (strain SMS-3-5 / SECEC): proA (B1LHT9)
- Escherichia coli (strain UTI89 / UPEC): proA (Q1RFS7)
- Escherichia coli O127:H6 (strain E2348/69 / EPEC): proA (B7UJD1)
- Escherichia coli O139:H28 (strain E24377A / ETEC): proA (A7ZI02)
- Escherichia coli O157:H7: proA (Q8X7N4)
- Escherichia coli O157:H7 (strain EC4115 / EHEC): proA (B5Z1I7)
- Escherichia coli O17:K52:H18 (strain UMN026 / ExPEC): proA (B7N8H4)
- Escherichia coli O1:K1 / APEC: proA (A1A7V4)
- Escherichia coli O45:K1 (strain S88 / ExPEC): proA (B7MC93)
- Escherichia coli O6:H1 (strain CFT073 / ATCC 700928 / UPEC): proA (Q8FKM3)
- Escherichia coli O6:K15:H31 (strain 536 / UPEC): proA (Q0TL73)
- Escherichia coli O7:K1 (strain IAI39 / ExPEC): proA (B7NK82)
- Escherichia coli O8 (strain IAI1): proA (B7M272)
- Escherichia coli O81 (strain ED1a): proA (B7MQ79)
- Escherichia coli O9:H4 (strain HS): proA (A7ZWK6)
- Escherichia fergusonii (strain ATCC 35469 / DSM 13698 / CCUG 18766 / IAM 14443 / JCM 21226 / LMG 7866 / NBRC 102419 / NCTC 12128 / CDC 0568-73): proA (B7LNF7)
- Francisella philomiragia subsp. philomiragia (strain ATCC 25017 / CCUG 19701 / FSC 153 / O#319-036): proA (B0U111)
- Frankia casuarinae (strain DSM 45818 / CECT 9043 / HFP020203 / CcI3): proA (Q2JDN7)
- Geobacillus kaustophilus (strain HTA426): proA (Q5KYA2)
- Geobacillus sp. (strain WCH70): proA (C5D2V2)
- Geobacillus thermodenitrificans (strain NG80-2): proA (A4IPN4)
- Geobacter metallireducens (strain ATCC 53774 / DSM 7210 / GS-15): proA (Q39QR2)
- Geobacter sp. (strain M21): proA (C6E7L9)
- Geobacter sulfurreducens (strain ATCC 51573 / DSM 12127 / PCA): proA (Q747Q4)
- Geotalea daltonii (strain DSM 22248 / JCM 15807 / FRC-32) (Geobacter daltonii): proA (B9M0D6)
- Geotalea uraniireducens (strain Rf4) (Geobacter uraniireducens): proA (A5G906)
- Gillisella ampelina (strain ATCC BAA-846 / DSM 112012 / S4) (Agrobacterium vitis): proA (B9JUH7)
- Glaesserella parasuis serovar 5 (strain SH0165) (Haemophilus parasuis): proA (B8F6K8)
- Gloeobacter violaceus (strain ATCC 29082 / PCC 7421): proA (Q7NEF6)
- Gluconobacter oxydans (strain 621H) (Gluconobacter suboxydans): proA (Q5FRT2)
- Haemophilus influenzae (strain 86-028NP): proA (Q4QJW6)
- Haemophilus influenzae (strain ATCC 51907 / DSM 11121 / KW20 / Rd): proA (P45121)
- Haemophilus influenzae (strain PittEE): proA (A5UBQ2)
- Haemophilus influenzae (strain PittGG): proA (A5UF66)
- Hahella chejuensis (strain KCTC 2396): proA (Q2SA27)
- Halalkalibacterium halodurans (strain ATCC BAA-125 / DSM 18197 / FERM 7344 / JCM 9153 / C-125) (Bacillus halodurans): proA (Q9KCR5)
- Haloquadratum walsbyi (strain DSM 16790 / HBSQ001): proA (Q18J39)
- Halorhodospira halophila (strain DSM 244 / SL1) (Ectothiorhodospira halophila (strain DSM 244 / SL1)): proA (A1WYZ4)
- Halothermothrix orenii (strain H 168 / OCM 544 / DSM 9562): proA (B8D0Y6)
- Helicobacter hepaticus (strain ATCC 51449 / 3B1): proA (Q7VI05)
- Heliobacterium modesticaldum (strain ATCC 51547 / Ice1): proA (B0TBV8)
- Herminiimonas arsenicoxydans: proA (A4G8E9)
- Histophilus somni (strain 129Pt) (Haemophilus somnus): proA (Q0I2E5)
- Histophilus somni (strain 2336) (Haemophilus somnus): proA (B0USH2)
- Homo sapiens (Human): ALDH18A1 (P54886)
- Hydrogenobaculum sp. (strain Y04AAS1): proA (B4U8A0)
- Hydrogenovibrio crunogenus (strain DSM 25203 / XCL-2) (Thiomicrospira crunogena): proA (Q31IE5)
- Hyphomonas neptunium (strain ATCC 15444): proA (Q0BWP1)
- Idiomarina loihiensis (strain ATCC BAA-735 / DSM 15497 / L2-TR): proA (Q5QY68)
- Jannaschia sp. (strain CCS1): proA (Q28Q10)
- Janthinobacterium sp. (strain Marseille) (Minibacterium massiliensis): proA (A6T242)
- Kineococcus radiotolerans (strain ATCC BAA-149 / DSM 14245 / SRS30216): proA (A6WDM6)
- Klebsiella pneumoniae subsp. pneumoniae (strain ATCC 700721 / MGH 78578): proA (A6T561)
- Klebsiella variicola (strain 342) (Klebsiella pneumoniae): proA (B5Y169)
- Koribacter versatilis (strain Ellin345): proA (Q1IS80)
- Kosmotoga olearia (strain ATCC BAA-1733 / DSM 21960 / TBF 19.5.1): proA (C5CE09)
- Lachnoclostridium phytofermentans (strain ATCC 700394 / DSM 18823 / ISDg) (Clostridium phytofermentans): proA (A9KMV0)
- Lachnospira eligens (strain ATCC 27750 / DSM 3376 / VPI C15-48 / C15-B4) (Eubacterium eligens): proA (C4Z075)
- Lacticaseibacillus casei (strain BL23) (Lactobacillus casei): proA (B3WA82)
- Lacticaseibacillus paracasei (strain ATCC 334 / BCRC 17002 / CCUG 31169 / CIP 107868 / KCTC 3260 / NRRL B-441) (Lactobacillus paracasei): proA (Q035M3)
- Lactiplantibacillus plantarum (strain ATCC BAA-793 / NCIMB 8826 / WCFS1) (Lactobacillus plantarum): proA (Q890J4)
- Lactococcus lactis subsp. cremoris (strain MG1363): proA (A2RJM8)
- Lactococcus lactis subsp. cremoris (strain SK11): proA (Q02XW0)
- Lactococcus lactis subsp. lactis (strain IL1403) (Streptococcus lactis): proA (Q9CF73)
- Laribacter hongkongensis (strain HLHK9): proA (C1D6E4)
- Legionella pneumophila (strain Corby): proA (A5ICA4)
- Legionella pneumophila (strain Lens): proA (Q5WWN7)
- Legionella pneumophila (strain Paris): proA (Q5X4U9)
- Legionella pneumophila subsp. pneumophila (strain Philadelphia 1 / ATCC 33152 / DSM 7513): proA (Q5ZV33)
- Leifsonia xyli subsp. xyli (strain CTCB07): proA (Q6AFX9)
- Leptospira biflexa serovar Patoc (strain Patoc 1 / ATCC 23582 / Paris): proA (B0SRT9)
- Leptospira biflexa serovar Patoc (strain Patoc 1 / Ames): proA (B0S9A5)
- Leptospira borgpetersenii serovar Hardjo-bovis (strain JB197): proA (Q04Q92)
- Leptospira borgpetersenii serovar Hardjo-bovis (strain L550): proA (Q054P8)
- Leptospira interrogans serogroup Icterohaemorrhagiae serovar Lai (strain 56601): proA (P94872)
- Leptospira interrogans serogroup Icterohaemorrhagiae serovar copenhageni (strain Fiocruz L1-130): proA (Q72NQ9)
- Leuconostoc citreum (strain KM20): proA (B1MX68)
- Leuconostoc mesenteroides subsp. mesenteroides (strain ATCC 8293 / DSM 20343 / BCRC 11652 / CCM 1803 / JCM 6124 / NCDO 523 / NBRC 100496 / NCIMB 8023 / NCTC 12954 / NRRL B-1118 / 37Y): proA (Q03ZF1)
- Ligilactobacillus salivarius (strain UCC118) (Lactobacillus salivarius): proA (Q1WRR6)
- Limosilactobacillus reuteri (strain DSM 20016) (Lactobacillus reuteri): proA (A5VIE0)
- Limosilactobacillus reuteri subsp. reuteri (strain JCM 1112) (Lactobacillus reuteri): proA (B2G5W8)
- Listeria innocua serovar 6a (strain ATCC BAA-680 / CLIP 11262): proA (Q92CE5)
- Listeria monocytogenes serotype 4a (strain HCC23): proA (B8DHP3)
- Listeria monocytogenes serotype 4b (strain CLIP80459): proA (C1L2G7)
- Listeria monocytogenes serotype 4b (strain F2365): proA (Q720G3)
- Listeria monocytogenes serovar 1/2a (strain ATCC BAA-679 / EGD-e): proA (Q93Q55)
- Listeria welshimeri serovar 6b (strain ATCC 35897 / DSM 20650 / CCUG 15529 / CIP 8149 / NCTC 11857 / SLCC 5334 / V8): proA (A0AI64)
- Magnetococcus marinus (strain ATCC BAA-1437 / JCM 17883 / MC-1): proA (A0LCZ1)
- Mannheimia succiniciproducens (strain KCTC 0769BP / MBEL55E): proA (Q65S49)
- Maricaulis maris (strain MCS10) (Caulobacter maris): proA (Q0AL88)
- Maridesulfovibrio salexigens (strain ATCC 14822 / DSM 2638 / NCIMB 8403 / VKM B-1763) (Desulfovibrio salexigens): proA (C6BSC1)
- Marinobacter nauticus (strain ATCC 700491 / DSM 11845 / VT8) (Marinobacter aquaeolei): proA (A1U3C3)
- Marinomonas sp. (strain MWYL1): proA (A6VZ85)
- Meiothermus ruber: proA (O86053)
- Mesembryanthemum crystallinum (Common ice plant) (Cryophytum crystallinum): P5CS (O65361)
- Mesorhizobium japonicum (strain LMG 29417 / CECT 9101 / MAFF 303099) (Mesorhizobium loti (strain MAFF 303099)): proA (Q98EZ5)
- Methanococcoides burtonii (strain DSM 6242 / NBRC 107633 / OCM 468 / ACE-M): proA (Q12TF9)
- Methanosarcina acetivorans (strain ATCC 35395 / DSM 2834 / JCM 12185 / C2A): proA (Q9HHA1)
- Methanosarcina barkeri (strain Fusaro / DSM 804): proA (Q46F78)
